sesterfisherol, sesterfisheric acid, compound 6, compound 7a and 2 more biosynthetic gene cluster from Aspergillus fischeri NRRL 181 (MIBiG BGC0002162)

Organism: Aspergillus fischeri NRRL 181 (NCBI taxon 331117)
Biosynthetic class: terpene
Locus: DS027698.1, positions 2485363-2490827. Evidence linking the locus to the compound: Heterologous expression
Annotation: completeness unknown, quality questionable.

Compounds
sesterfisherol: SMILES C/C1=C2\CC[C@@H](C)[C@@H]2CC[C@H](C)[C@H]2C[C@@]3(C)CC[C@H](C(C)C)[C@@H]3C[C@]12O; structure evidence: NMR [doi:10.1021/jacs.5b08319]; database ids npatlas:NPA032823
sesterfisheric acid: SMILES C/C1=C2\CC[C@@H](C)[C@@H]2CC[C@H](C)[C@H]2C[C@@]3(C(=O)O)CC[C@H](C(C)C)[C@@H]3C[C@]12O; structure evidence: NMR [doi:10.1021/jacs.5b08319]; database ids npatlas:NPA032824, pubchem:122209991
compound 6: SMILES CC(C)[C@H]1CC[C@@]2(C)[C@@]1([H])C[CH+]/C(C)=C/CC/C(C)=C/CC/C(C)=C/C2; structure evidence: NMR [doi:10.1021/jacs.5b08319]
compound 7a: SMILES C/C1=C\C[C@]2([H])[C@@](CC[C@@H]2C(C)C)(C)C/C=C(C)/CC[C@]3([H])C(C)CC[C@@]13[H]; structure evidence: NMR [doi:10.1021/jacs.5b08319]
compound 5: SMILES C/C1=C\CC/C(C)=C([H])\CC/C(C)=C/C[C@](CC[C@@H]2C(C)C)(C)[C@@]2([H])CC1; structure evidence: NMR [doi:10.1021/jacs.5b08319]
compound 8: SMILES C/C1=C2CCC(C)[C@]([H])\2CC[C+](C)C3C[C@](CC[C@@H]4C(C)C)(C)[C@@]4([H])CC13; structure evidence: NMR [doi:10.1021/jacs.5b08319]

Genes, in cluster order
NFIA_055490 (EAW16200.1; 516 aa, - strand): benzoate 4-monooxygenase cytochrome P450. predicted role: biosynthetic, additional; domains p450
NFIA_055500 (EAW16201.1; 764 aa, + strand): geranylgeranyl pyrophosphate synthase. predicted role: biosynthetic, additional

References: PMID 26332841, doi:10.1021/jacs.5b08319